Alkylation of DNA leading to cancer 2
Adverse outcome pathway 141, AOP-Wiki. Short name: DNA alkylation -> cancer 2

Events in order:
1. Molecular initiating event: Alkylation, DNA [molecular level]
2. Key event: Inadequate DNA repair [cellular level]
3. Key event: Increase, Mutations [molecular level]
4. Adverse outcome: Increase, Cancer [tissue level]

Causal links:
- Inadequate DNA repair -> Increase, Mutations (adjacent, evidence high, quantitative understanding moderate)
- Increase, Mutations -> Increase, Cancer (non-adjacent, evidence moderate, quantitative understanding low)

Taxa (evidence): Homo sapiens, Mus musculus
Life stages: All life stages (moderate)
Sex: Mixed (high)

Evidence for chemical initiation (Alkylation, DNA):
Alkylating agents are prototypical DNA-reactive compounds and have been extensively studied for decades (reviewed in Beranek 1990). The chemicals can be direct-acting electrophiles, or can be converted from non-reactive substances to reactive metabolites via metabolism. A prototypical alkylating agent is N-ethyl-N-nitrosourea (chemical formula C3H7N3O2) (ENU). ENU is rapidly absorbed following oral exposure and intraperitoneal injections and distributed widely across the tissues. ENU is unstable and readily reacts with somatic and germ cell DNA in mice, rats, flies and hamsters, to alkylate DNA. Very generally, mono-functional (referring to the transfer of a single alkyl group) alkylating agents include:
1. Alkyl sulfates: e.g., diethyl (DES) and dimethyl sulfate (DMS);
2. Alkyl alkanesulfonates: e.g., methyl (MMS) and ethyl methanesulfonate (EMS);
3. Nitrosamides: e.g., methyl (MNU) and ethyl nitrosourea (ENU), methyl- (MNNG) and ethyl-N'-nitro-N-nitrosoguanidine (ENNG), and the indirect-acting (i.e., requiring metabolic activation) dimethyl (DMN) and diethyl nitrosamines (DEN).
ENU is the most widely studied and understood alkylating agent and as such has been instrumental in contributing to the knowledgebase in this field. Immunohistochemistry studies clearly indicate the presence of alkylated DNA following exposure to ENU in both somatic cells and spermatogonia (Kamino et al. 1995; Seiler et al. 1997; van Zeeland et al. 1990).

Regulatory relevance (Increase, Cancer):
Cancer is a critical endpoint in human health risk assessment. It is embedded in regulatory frameworks for human health protection in many countries (see OSHA 2023 for examples of US regulations and European Parliament 2022 for examples of regulations in Europe).